alpha-terthienyl
Homo sapiens, Comparative Toxicogenomics Database, MeSH C019101

Alpha-terthienyl results in decreased expression of mRNA:
- AR, KLK3, MKI67, PCA3, PCNA, TMPRSS2 (PMID 35691152)

Alpha-terthienyl results in decreased expression of protein:
- AR, PCNA (PMID 35691152)

Alpha-terthienyl results in increased expression of mRNA:
- CDKN1BA (PMID 35691152)

Alpha-terthienyl results in increased expression of protein:
- CDKN1BA (PMID 35691152)

Alpha-terthienyl analog binds to protein:
- ESR1 (PMID 27999363)

Interactions in context:
- [alpha-terthienyl binds to AR protein] which results in decreased localization of AR protein (PMID 35691152)
- alpha-terthienyl inhibits the reaction [Dihydrotestosterone results in increased localization of AR protein] (PMID 35691152)
- alpha-terthienyl results in decreased expression of and results in decreased localization of AR protein (PMID 35691152)
- alpha-terthienyl inhibits the reaction [Dihydrotestosterone results in increased expression of KLK3 mRNA] (PMID 35691152)
- alpha-terthienyl inhibits the reaction [Dihydrotestosterone results in increased expression of PCA3 mRNA] (PMID 35691152)
- alpha-terthienyl inhibits the reaction [Dihydrotestosterone results in increased expression of TMPRSS2 mRNA] (PMID 35691152)

Effects on cell and tissue processes:
- alpha-terthienyl analog results in decreased cell population proliferation, in Cell Line, Tumor (PMID 16711395)
- alpha-terthienyl results in increased negative regulation of androgen receptor signaling pathway, in Prostate, Cell Line, Tumor (PMID 35691152)
- alpha-terthienyl results in increased negative regulation of cell population proliferation, in Prostate, Cell Line, Tumor (PMID 35691152)
- alpha-terthienyl results in increased negative regulation of mitotic cell cycle, in Kidney, HEK293 Cells (PMID 20014764)
- alpha-terthienyl results in increased positive regulation of apoptotic process, in Kidney, HEK293 Cells (PMID 20014764)
- alpha-terthienyl results in increased positive regulation of apoptotic process, in Prostate, Cell Line, Tumor (PMID 35691152)
- AR promotes the reaction [CDKN1B protein promotes the reaction [alpha-terthienyl results in increased positive regulation of apoptotic process]], in Prostate, Cell Line, Tumor (PMID 35691152)
- CDKN1B protein promotes the reaction [alpha-terthienyl results in increased positive regulation of apoptotic process], in Prostate, Cell Line, Tumor (PMID 35691152)
- alpha-terthienyl results in increased reactive oxygen species biosynthetic process, in Kidney, HEK293 Cells (PMID 20014764)
- alpha-terthienyl analog affects regulation of protein kinase C activity, in Cell Line, Tumor (PMID 16711395)
